Candidate Homo sapiens genes, from OCR of the figure and alias matching: NOTCH1, NOTCH2, NOTCH3, NOTCH4, TRA-TGC7-1, CSHL1, RBPJ, SMPX, AKT1, AKT2, AKT3, PTEN, WNT1, WNT2, WNT2B, WNT3, WNT3A, WNT4, WNT6, WNT7A, WNT7B, WNT8A, WNT8B, WNT9A, WNT9B, WNT10A, WNT10B, WNT11, WNT16, WNT5A, WNT5B

Caption: Schematic representation of the Notch signaling pathway. The inactive monopeptide precursor is synthesized in the endoplasmic reticulum and transported to the Golgi where it is cleaved by furin converting enzyme (S1 cleavage) and transported to the cell membrane, where it binds to the ligand, where it is cleaved a second time by a member of the ADAM family (S2) to form the membrane-bound Notch Exhaustive Notch Transcript (NEXT), which is further processed by the precursor-independent γ-secretase complex at two sites (S3 and S4) to generate the active form of the Notch receptor. This fragment is further processed by the precursor-independent γ-secretase complex at two sites (S3 and S4) to generate the Notch intracellular structural domain (NICD), the active form of the Notch receptor, which enters the nucleus and exerts its transcriptional activity in the transcriptional regulation of downstream target genes. Ubiquitylation of the NICD leads to its proteasomal degradation. In addition, mature Notch receptors can return to the cytoplasm via endocytosis, activate introns by interacting with certain proteins lacking the DSL structural domain, and directly participate in other signaling pathways
Paper: Mechanism of Notch Signaling Pathway in Malignant Progression of Glioblastoma and Targeted Therapy. Shenghao Wang, et al. Biomolecules. 2024 Apr;14(4). PMC11048644, F2
Pathway figure: Notch signaling pathway
